One subsystem of OptFlux repository model iTT548, a genome-scale metabolic model of an organism that the file does not name: 3 reactions and 5 genes.

1. adenosine 3',5'-bisphosphate,sulfite:oxidized-thioredoxin oxidoreductase (3'-phosphoadenosine-5'-phosphosulfate -forming), EC 1.8.4.8
   Reduced thioredoxin + 3'-Phosphoadenylyl sulfate (PAPS) -> 2 Hydron + Oxidized thioredoxin + Sulfite + Phosphoadenosine phosphate  (cytoplasm)
   Genes: TTC0310 or TTC0961

2. Sulfite:ferricytochrome-c oxidoreductase, EC 1.8.2.1
   Water + 2 Ferricytochrome c + Sulfite -> 2 Ferrocytochrome c + Sulfate  (cytoplasm)
   Genes: TTC1046 or TTC1650

3. Cystathionine L-homocysteine-lyase (deaminating), EC 4.4.1.8
   Water + Cystathionine -> Pyruvate + Ammonia + L-Homocysteine  (cytoplasm)
   Genes: TTC1256

Genes: TTC1046, TTC1650, TTC0310, TTC0961, TTC1256

Subsystem: Sulfur metabolism